glucose transport transcription regulator RGT1
KEGG ortholog K21641
Symbol: RGT1

Functional classification:
  KEGG Orthology (KO) > Brite Hierarchies > Protein families: genetic information processing > Transcription factors
  Transcription factors > Eukaryotic type > Zinc finger > Cys6 metabolic regulators in fungi

Genes in model organisms:
  Saccharomyces cerevisiae (budding yeast): RGT1

References:
  Ozcan S et al. Rgt1p of Saccharomyces cerevisiae, a key regulator of glucose-induced genes, is both an activator and a repressor of transcription. Mol Cell Biol 16:6419-26 (1996) PMID:8887670
